MNXR199538: reaction in the MetaNetX namespace

Reaction: N-(1-deoxy-D-fructos-1-yl)-L-valine (MNXM1133004) + O2 (MNXM735438) = 3-methyl-2-[(E)-[(3S,4R,5R)-3,4,5,6-tetrahydroxy-2-oxohexylidene]amino]butanoate (MNXM1559591) + H(+) (MNXM1) + H2O2 (MNXM732620)
Mass and charge balanced.
Compounds:
- N-(1-deoxy-D-fructos-1-yl)-L-valine (MNXM1133004; metacycM:CPD-25236), C11H21NO7, charge 0, SMILES CC(C)[C@H]([NH2+]CC(=O)[C@@H](O)[C@H](O)[C@H](O)CO)C(=O)[O-]
- O2 (MNXM735438; chebi:15379), O2, charge 0, SMILES O=O
- 3-methyl-2-[(E)-[(3S,4R,5R)-3,4,5,6-tetrahydroxy-2-oxohexylidene]amino]butanoate (MNXM1559591; metacycM:CPD-25247), C11H18NO7, charge -1, SMILES CC(C)C(/N=C/C(=O)[C@@H](O)[C@H](O)[C@H](O)CO)C(=O)[O-]
- H(+) (MNXM1; mnx:PROTON), H, charge 1, SMILES [H+]
- H2O2 (MNXM732620; chebi:16240), H2O2, charge 0, SMILES [H]OO[H]

The same reaction in each source database:
- MetaCyc RXN-22788: N-(1-deoxy-D-fructos-1-yl)-L-valine + dioxygen => 3-methyl-2-[(E)-[(3S,4R,5R)-3,4,5,6-tetrahydroxy-2-oxohexylidene]amino]butanoate + hydrogen peroxide + H+
